Relations of Homo sapiens SNAP25 in Comparative Toxicogenomics Database, through Pathway Commons
Gene-to-gene relations here were derived automatically, often by joining two papers through a shared chemical. They need not mean that one gene acts on the other.

SNAP25 controls expression of GRIA1 [PMID 28412278]; GRIA2 [PMID 28412278].
SNAP25 has its expression controlled by APP; FSHB [PMID 18535249]; NOG [PMID 27188386]; PSEN1; ZMYND8 [PMID 26655721].
SNAP25 has its state changed by ABCB1 [PMID 25728017, 28903495]; ALAD [PMID 16341691, 19515364, 20510440, 28903495, 30025905, 30081045]; ALDH1A1 [PMID 26655721, 27793605]; ALDH1A2 [PMID 10862743, 12547725, 16166285, 16368932, 16818722, 16982809 and 4 more]; ALDH1A3 [PMID 16207763, 16836633, 17473173, 17526768, 18831967, 21138835 and 1 more]; ALDH2 [PMID 28212632, 28903495]; BACH1 [PMID 28903495, 36096218]; CYP26A1 [PMID 18059332, 26655721]; CYP26B1 [PMID 26655721, 29379198]; GCLM [PMID 25728017, 28903495]; GSTT1 [PMID 25728017, 28903495]; HCAR2 [PMID 16386710, 26655721]; HCAR3 [PMID 16386710, 26655721]; HECTD4 [PMID 28212632, 28903495]; HMOX1 [PMID 21660147, 26655721]; MT2A [PMID 22005883, 28903495]; MYL2 [PMID 28212632, 28903495]; PPARG [PMID 26655721]; PTGDS [PMID 16386710, 26655721]; PTGS1 [PMID 16386710, 26655721]; RDH10 [PMID 16982809, 26655721]; SDR16C5 [PMID 26655721, 27793605]; SLC11A2 [PMID 25483413, 28903495]; SLC4A7 [PMID 17687451, 28903495]; STIM1 [PMID 1309948, 2457808, 2844759, 5961668, 6218823, 7641683 and 73 more].
SNAP25 has its state changed by TRPC1 [PMID 1309948, 2457808, 2844759, 5961668, 6218823, 7641683 and 73 more]; VDR [PMID 19515364, 20692022, 23433214, 28903495].
SNAP25 is affected by 2-methylcholine [PMID 21179406]; 4,4'-sulfonyldiphenol [PMID 35457000]; CGP 52608 [PMID 28238834]; Delta(9)-tetrahydrocannabinol [PMID 27567873]; N(alpha)-methyl-L-tryptophan [PMID 31054353]; S-(1,2-dichlorovinyl)-L-cysteine [PMID 35811015]; Selenium [PMID 19244175]; Vitamin E [PMID 19244175]; Zinc deficiency [PMID 18593933]; all-trans-retinoic acid [PMID 21934132, 26655721]; aristolochic acid A [PMID 33212167]; atrazine [PMID 22378314]; belinostat [PMID 26272509, 27188386]; benzo[a]pyrene [PMID 21839799, 27901495, 28412278]; bicalutamide [PMID 15790403]; bisphenol A [PMID 31601247, 33391824]; cadmium dichloride [PMID 35457000]; cannabidiol [PMID 27567873]; cisplatin [PMID 23558232, 27392435]; cobalt dichloride [PMID 19376846]; crocidolite asbestos [PMID 18687144, 23634900]; cyclosporin A [PMID 27989131]; deguelin [PMID 33512557]; dorsomorphin [PMID 27188386]; doxorubicin [PMID 30031762].
SNAP25 is affected by heroin [PMID 16710320]; hydrogen peroxide [PMID 21179406]; ivermectin [PMID 32959892]; lead(0) [PMID 28903495]; lipopolysaccharide [PMID 28070326, 35811015]; methylmercury chloride [PMID 28001369]; panobinostat [PMID 26272509, 27188386]; paraquat [PMID 35430322]; phenylmercury acetate [PMID 27188386]; sodium arsenite [PMID 25879800]; sulforaphane [PMID 31838189]; sunitinib [PMID 31533062]; testosterone [PMID 18535249]; trichostatin A [PMID 24935251, 26272509, 27188386]; tunicamycin [PMID 22378314]; valproic acid [PMID 17963808, 21427059, 23179753, 24383497, 24935251, 25979313 and 7 more]; vorinostat [PMID 26272509, 27188386]; zoledronic acid [PMID 24714768].
SNAP25 is in a complex with RORA; ZMYND8.